TRPC3 (Homo sapiens): relations recorded in Comparative Toxicogenomics Database
This database curates links between chemicals and genes. Its gene-to-gene pairs are inferred by rule, often only because both genes are linked to the same chemical, so the cited papers may not show a direct effect.

TRPC3 is affected by 1-Oleoyl-2-acetyl-sn-glycerol [PMID 11042129, 12700192, 16522635, 17351372, 18316702, 19289841 and 2 more]; CGP 52608 [PMID 28238834]; aflatoxin B1 [PMID 22100608, 27818125]; all-trans-retinoic acid [PMID 21934132]; alpha-Zearalanol [PMID 27224899]; aristolochic acid A [PMID 33212167]; asbestos [PMID 28722770]; benzo[a]pyrene [PMID 22228805, 27901495, 32234424]; doxorubicin [PMID 29803840]; gadolinium atom [PMID 16522635]; methacholine chloride [PMID 16522635]; paclitaxel [PMID 15907983]; thapsigargin [PMID 12700192]; triclosan [PMID 30510588]; valproic acid [PMID 25979313, 29154799]; vorinostat [PMID 27188386].
TRPC3 is in a complex with RORA.